Elezanumab (USAN/INN)
KEGG drug D11355

Properties:
  Formula: C6348H9820N1684O2016S46
  Exact mass: 143370.4816
  Mol weight: 143459.04
  Type: Peptide Monoclonal antibody
  Sequence: (Heavy chain) EVQLVQSGAE VKKPGASVKV SCKASGYTFT SHGISWVRQA PGQGLDWMGW ISPYSGNTNY AQKLQGRVTM TTDTSTSTAY MELSSLRSED TAVYYCARVG SGPYYYMDVW GQGTLVTVSS ASTKGPSVFP LAPSSKSTSG GTAALGCLVK DYFPEPVTVS WNSGALTSGV HTFPAVLQSS GLYSLSSVVT VPSSSLGTQT YICNVNHKPS NTKVDKKVEP KSCDKTHTCP PCPAPEAAGG PSVFLFPPKP KDQLMISRTP EVTCVVVDVS HEDPEVKFNW YVDGVEVHNA KTKPREEQYN STYRVVSVLT VLHQDWLNGK EYKCKVSNKA LPAPIEKTIS KAKGQPREPQ VYTLPPSREE MTKNQVSLTC LVKGFYPSDI AVEWESNGQP ENNYKTTPPV LDSDGSFFLY SKLTVDKSRW QQGNVFSCSV LHEALHNHYT QKSLSLSPGK (Light chain) QSALTQPRSV SGSPGQSVTI SCTGTSSSVG DSIYVSWYQQ HPGKAPKLML YDVTKRPSGV PDRFSGSKSG NTASLTISGL QAEDEADYYC YSYAGTDTLF GGGTKVTVLG QPKAAPSVTL FPPSSEELQA NKATLVCLIS DFYPGAVTVA WKADSSPVKA GVETTTPSKQ SNNKYAASSY LSLTPEQWKS HRSYSCQVTH EGSTVEKTVA PTECS (Disulfide bridge: H22-H96, H147-H203, H223-L214, H229-H'229, H232-H'232, H264-H324, H370-H428, H'22-H'96, H'147-H'203, H'223-L'214, H'264-H'324, H'370-H'428, L22-L90, L137-L196, L'22-L'90, L'137-L'196)

Efficacy:
  Neuroprotectant, Anti-repulsive guidance molecule RGMa antibody

Targets:
  RGMA

Pathways of the targets:
  TGF-beta signaling pathway (hsa04350)
  Axon guidance (hsa04360)

Classification:
  Target-based classification of drugs > Not elsewhere classified > Organismal systems > Nervous system > RGMA

Comment:
  Treatment of spinal cord injury and multiple sclerosis

Cross-references:
  CAS: 1791416-49-3
  PubChem: 384585333
